Poly(ribitol phosphate) teichoic acid biosynthesis in Streptococcus pneumoniae (strain CGSP14)

Class: Cell wall biogenesis

Member: Ribitol-5-phosphate cytidylyltransferase, gene tarI (SPCG_1235), UniProt B2IQ63, EC 2.7.7.40
  D-ribitol 5-phosphate + CTP + H(+) = CDP-L-ribitol + diphosphate [RHEA:12456]
  Evidence for the pathway: by sequence model
